Pathway figure: Ameliorative Management Strategies for DTP Tumors
Paper: Drug-induced tolerant persisters in tumor: mechanism, vulnerability and perspective implication for clinical treatment. Shujie Liu, et al. Mol Cancer. 2025;24(NA). PMC12102949, F4
Possible Homo sapiens genes, matched automatically to the figure's text: STING1, CD4, KAT2B, CD247, CD3D, CD3E, CD3G, CD274, P4HB, PADI1, PDIA2, CARTPT, TRBV20OR9-2, TRA, TRB, TRD, TRG

Caption: Ameliorative Management Strategies for DTP Tumors. A, B The focused approach is prevention/reversal of DTP status and induction of DTP death. On the one hand, we can prevent or reverse the DTP state through strategies such as regulating the transcriptional process, blocking the DTP survival pathway, and inhibiting the DTP apoptotic escape. On the other hand, methods to induce DTP death include increased intracellular stress, cell cycle and DNA damage-related death, and metabolism-related cell death. C Based on scientific, mathematical, and computer science-based mathematical models, the optimal drug regimen for the individual patient can be determined, including the dose, time, route, and frequency of administration, as well as the time and interval of withdrawal. D Immune surveillance or attack of DTP also plays an important role in the management of DTP tumors. These include TKI-induced immune cell recruitment, STING checkpoint, PD- 1/PD-L1 inhibitor, anti-fibrosis/ECM strategy, adaptive TCR or CAR-T, and personalized cancer vaccines and healthy lifestyle. Image made with BioRender.com
